[glycogen-synthase D] phosphohydrolase
KEGG reaction R04156

Equation:
[Glycogen-synthase D] + H2O <=> [Glycogen-synthase I] + Orthophosphate

Compounds:
H2O (C00001, H2O)
Orthophosphate (C00009, H3PO4)
[Glycogen-synthase D] (C03185)
[Glycogen-synthase I] (C03186)

Enzymes:
[glycogen-synthase-D] phosphatase (EC 3.1.3.42)
